Histidine Metabolism in Escherichia coli O157:H7 str. Sakai
Subsystem of iECs_1301, a genome-scale metabolic model of Escherichia coli O157:H7 str. Sakai. It holds 10 reactions and 9 genes.

- ATP + Alpha-D-Ribose 5-phosphate <=> AMP + H+ + 5-Phospho-alpha-D-ribose 1-diphosphate in the cytosol. Phosphoribosylpyrophosphate synthetase (EC 2.7.6.1), encoded by ECs1712.
- ATP + 5-Phospho-alpha-D-ribose 1-diphosphate => Diphosphate + 1-(5-Phosphoribosyl)-ATP in the cytosol. ATP phosphoribosyltransferase (EC 2.4.2.17), encoded by ECs2820.
- H2O + 1-(5-Phosphoribosyl)-ATP => H+ + Diphosphate + 1-(5-Phosphoribosyl)-AMP in the cytosol. Phosphoribosyl-ATP pyrophosphatase (EC 3.6.1.31), encoded by ECs2827.
- H2O + 1-(5-Phosphoribosyl)-AMP => 1-(5-Phosphoribosyl)-5-[(5-phosphoribosylamino)methylideneamino]imidazole-4-carboxamide in the cytosol. Phosphoribosyl-AMP cyclohydrolase (EC 3.5.4.19), encoded by ECs2827.
- 1-(5-Phosphoribosyl)-5-[(5-phosphoribosylamino)methylideneamino]imidazole-4-carboxamide <=> 5-[(5-phospho-1-deoxyribulos-1-ylamino)methylideneamino]-1-(5-phosphoribosyl)imidazole-4-carboxamide in the cytosol. 1-(5-phosphoribosyl)-5-[(5-phosphoribosylamino)methylideneamino)imidazole-4-carboxamide isomerase (EC 5.3.1.16), encoded by ECs2825.
- L-Glutamine + 5-[(5-phospho-1-deoxyribulos-1-ylamino)methylideneamino]-1-(5-phosphoribosyl)imidazole-4-carboxamide => 5-Amino-1-(5-Phospho-D-ribosyl)imidazole-4-carboxamide + D-erythro-1-(Imidazol-4-yl)glycerol 3-phosphate + L-Glutamate + H+ in the cytosol. Imidazole-glycerol-3-phosphate synthase (EC 4.1.3.-, 2.4.2.-), encoded by ECs2824 and ECs2826.
- D-erythro-1-(Imidazol-4-yl)glycerol 3-phosphate => H2O + 3-(Imidazol-4-yl)-2-oxopropyl phosphate in the cytosol. Imidazoleglycerol-phosphate dehydratase (EC 4.2.1.19), encoded by ECs2823.
- L-Glutamate + 3-(Imidazol-4-yl)-2-oxopropyl phosphate => 2-Oxoglutarate + L-Histidinol phosphate in the cytosol. Histidinol-phosphate transaminase (EC 2.6.1.9), encoded by ECs2822.
- H2O + L-Histidinol phosphate => L-Histidinol + Phosphate in the cytosol. Histidinol-phosphatase (EC 3.1.3.15), encoded by ECs2823.
- H2O + L-Histidinol + 2 Nicotinamide adenine dinucleotide => 3 H+ + L-Histidine + 2 Nicotinamide adenine dinucleotide - reduced in the cytosol. Histidinol dehydrogenase (EC 1.1.1.23), encoded by ECs2821.